Reaction: D-amino-acid:(acceptor) oxidoreductase (deaminating)
KEGG reaction R07166

[Equation]
D-Amino acid + H2O + Acceptor <=> 2-Oxo acid + Ammonia + Reduced acceptor

[Compounds]
* H2O (C00001, H2O)
* Ammonia (C00014, NH3)
* Acceptor (C00028)
* Reduced acceptor (C00030)
* 2-Oxo acid (C00161, C2HO3R)
* D-Amino acid (C00405, C2H4NO2R)

[Substrate-product pairs]
* 2-Oxo acid / D-Amino acid (RC00025)

[Enzymes]
* D-arginine dehydrogenase (EC 1.4.99.6)

[Cross-references]
* RHEA: 18128
